# mmu-miR-100-3p

Organism: Mus musculus
Source: miRTarBase
Content: experimentally tested microRNA to target interactions; genes are those of the organism named

Repressed targets with strong evidence (1):
- Map3k7 (mitogen-activated protein kinase kinase kinase 7): Luciferase reporter assay, Western blotting, RNA-seq, qRT-PCR (site UAUACCAAGUUAAAGACAGGGUA); PMID 31825165
